CSF1R: innate immunity interactions
Curated in InnateDB. Organism: Homo sapiens.

CSF1R interacts with CEBPB (physical association; CSF1R dna). chromatin immunoprecipitation assay, monocyte, histiocytic lymphoma cell, PMID 21659508
CSF1R interacts with CEBPD (physical association; CSF1R dna). chromatin immunoprecipitation assay, monocyte, histiocytic lymphoma cell, PMID 21659508
CSF1R interacts with VENTX (transcriptional regulation; CSF1R dna). chromatin immunoprecipitation assay, monocyte, histiocytic lymphoma cell, PMID 21670496
RUNX1 interacts with CSF1R (physical association; CSF1R dna). chromatin immunoprecipitation assay, T cell, T-lymphocyte cell line, PMID 20506188
SMARCA4 interacts with CSF1R (physical association; CSF1R dna). chromatin immunoprecipitation assay, T cell, T-lymphocyte cell line, PMID 20506188
SMARCB1 interacts with CSF1R (physical association; CSF1R dna). chromatin immunoprecipitation assay, T cell, T-lymphocyte cell line, PMID 20506188
SPI1 interacts with CSF1R (physical association; CSF1R dna). unspecified method, PMID 8264604; chromatin immunoprecipitation assay, monocyte, histiocytic lymphoma cell, PMID 21659508
SPI1 interacts with CSF1R (transcriptional regulation; CSF1R dna). electrophoretic mobility supershift assay, monocyte, histiocytic lymphoma cell, PMID 8264604